# mmu-miR-204-5p

Organism: Mus musculus
Source: miRTarBase
Content: experimentally tested microRNA to target interactions; genes are those of the organism named

Repressed targets with strong evidence (10):
- Ppm1k (protein phosphatase 1K (PP2C domain containing)): Luciferase reporter assay, qRT-PCR, Western blot; PMID 26592513
- Bcl2 (B cell leukemia/lymphoma 2): Luciferase reporter assay, qRT-PCR, Western blot; PMID 22892391
- Sirt1 (sirtuin 1): Luciferase reporter assay, qRT-PCR, Western blot; PMID 25613939
- Ephb2 (Eph receptor B2): Luciferase reporter assay, Western blot; PMID 26799631
- Sox11 (SRY (sex determining region Y)-box 11): CHIP, Immunofluorescence, In situ hybridization, Luciferase reporter assay, QRTPCR; PMID 23516376
- Cybb (cytochrome b-245, beta polypeptide): ELISA, Immunohistochemistry, Luciferase reporter assay, qRT-PCR, Western blot; PMID 28235791
- Grin1 (glutamate receptor, ionotropic, NMDA1 (zeta 1)): Western blot; PMID 26799631
- Ntrk2 (neurotrophic tyrosine kinase, receptor, type 2): Luciferase reporter assay, qRT-PCR, Western blot; PMID 22892391
- Cstb (cystatin B): Luciferase reporter assay, Western blotting, Microarray, Immunocytochemistry (ICC); PMID 32452584
- Runx2 (runt related transcription factor 2): Luciferase reporter assay, Western blot; PMID 20039258

Weak evidence from HITS-CLIP, PMID 19536157 (1):
Rs1

Weak evidence from HITS-CLIP, PMID 21258322 (25):
- Rasd2 (RASD family, member 2)
- St3gal2 (ST3 beta-galactoside alpha-2,3-sialyltransferase 2)
- Bace1 (beta-site APP cleaving enzyme 1)
- Exosc2 (exosome component 2)
- 4921509C19Rik (RIKEN cDNA 4921509C19 gene)
- Ash1l (ASH1 like histone lysine methyltransferase)
- Itpripl2 (inositol 1,4,5-triphosphate receptor interacting protein-like 2)
- Ttl (tubulin tyrosine ligase)
- Atp6v1e2 (ATPase, H+ transporting, lysosomal V1 subunit E2)
- Foxf2 (forkhead box F2)
- Tmcc3 (transmembrane and coiled coil domains 3)
- Mrpl41 (mitochondrial ribosomal protein L41)
- Chd3 (chromodomain helicase DNA binding protein 3)
- Comt (catechol-O-methyltransferase)
- Eif5a (eukaryotic translation initiation factor 5A)
- Lhfpl4 (lipoma HMGIC fusion partner-like protein 4)
- Zfp229 (zinc finger protein 229)
- Irs4 (insulin receptor substrate 4)
- 5730409E04Rik (RIKEN cDNA 5730409E04Rik gene)
- Pgm5 (phosphoglucomutase 5)
- Afmid (arylformamidase)
- Rbfox2 (RNA binding protein, fox-1 homolog (C. elegans) 2)
- Midn (midnolin)
- Bco1 (beta-carotene oxygenase 1)
- Samd7 (sterile alpha motif domain containing 7)

Weak evidence from HITS-CLIP, PMID 23142080 (3):
- Dcx (doublecortin)
- Efna5 (ephrin A5)
- Csmd1 (CUB and Sushi multiple domains 1)

Weak evidence from HITS-CLIP, PMID 23597149 (2):
- Gm20172 (predicted gene, 20172)
- Tmem130 (transmembrane protein 130)

Weak evidence from HITS-CLIP, PMID 25083871 (7):
- Arhgap11a (Rho GTPase activating protein 11A)
- Fgl2 (fibrinogen-like protein 2)
- Il21 (interleukin 21)
- Jarid2 (jumonji and AT-rich interaction domain containing 2)
- Prkcz (protein kinase C, zeta)
- Tcf4 (transcription factor 4)
- Ubp1 (upstream binding protein 1)
